(-)-indolactam V (cpd34576) in ModelSEED biochemistry

formula C17H23N3O2, charge 0, mass 301.388; SMILES CC(C)[C@H]1C(=O)N[C@H](CO)Cc2c[nH]c3cccc(c23)N1C; InChIKey LUZOFMGZMUZSSK-LRDDRELGSA-N

MetaCyc CPD-18327

Formed in:
- O2 + H+ + 2 Reduced-ferredoxins + N-methyl-L-valyl-L-tryptophanol <=> 2 H2O + 2 Oxidized-ferredoxins + (-)-indolactam V (rxn44989)
Consumed in:
- Geranyldiphosphate + (-)-indolactam V => PPi + lyngbyatoxin A (rxn42735)